Transport systems of one family in the Transporter Classification Database (Putative transport proteins).

Putative efflux porter, Orf116 (Duf861; Pfam05899 family)
Example: Orf116 of Arthrobacter nicotinovorans (AAK64251) [Bacteria]
Protein: Q93NG7 - ORF116 - Arthrobacter nicotinovorans - Endosome membrane / Multi-pass membrane protein
PMIDs: 11514508, 7815950, 8588735, 9428706, 9878353, 9073580, 12618462

Ethanol utilization; acetate kinase, EutQ (COG4766; Pfam06249). It is homologous and similar in sequence to the Salmonella orthologous acetate kinases, EutQ and EutP (Moore and Escalante-Semerena 2016).
Example: EutQ of E. coli (233 aas; gi#15832576) [Bacteria]
Substrates: alpha-amino acid, ethanol
Protein: eutQ (P76555) - Acetate kinase EutQ - Escherichia coli (strain K12) - Endosome membrane / Multi-pass membrane protein
PMIDs: 9278503, 16738553

Cupin 2
Example: Cupin 2 of Burkholderia phymatum (147 aas; B2JQU6) [Bacteria]
Protein: B2JQU6 - Cupin 2 conserved barrel domain protein - Burkholderia phymatum (strain DSM 17167 / STM815) - Endosome membrane / Multi-pass membrane protein

WhiEII pigmentation protein
Example: WhiEII of Streptomyces coelicolor (157 aas; P23157) [Bacteria]
Protein: SCO5319 (P23157) - 16.7 kDa protein in whiE locus - Streptomyces coelicolor (strain ATCC BAA-471 / A3(2) / M145)
PMIDs: 2077356, 12000953

Together, these records describe The Ethanol Utilization/Transport (Eut) Protein Family (TC 9.B.75).